Traf5 (MGI:MGI:107548)
GO-CAM causal activity model. Organism: Mus musculus.

Annotated activities:
- Traf5 acts causally upstream of or within positive regulation of cell population proliferation [mutant phenotype: PMID 10449775]
- Traf5 acts causally upstream of or within signal transduction [mutant phenotype: PMID 10449775]